SPP381 (SGD:S000000356)
GO-CAM causal activity model. Organism: Saccharomyces cerevisiae S288C.

Annotated activities:
- SPP381 acts in mRNA splicing, via spliceosome [mutant phenotype: PMID 10449419]
- SPP381 acts in generation of catalytic spliceosome for first transesterification step [genetic interaction: PMID 9858581]
- SPP381 has no recorded molecular function [no data found: GO_REF:0000015]
Other statements:
- SPP381 (located in cytosol) [direct assay: PMID 22932476]
- SPP381 (located in nucleus) [direct assay: PMID 22932476]
- SPP381 (part of U4/U6 x U5 tri-snRNP complex) [direct assay: PMID 10449419]